Caption: Mechanism of action of DNA damage repair in normal healthy cells and with PARP inhibitors. Abbreviations: SSB = single strand break, DSB = double strand break, DDR = DNA damage repair, HRR = homologous recombination repair, PARP = poly(ADP-ribose) polymerase, PARPi= PARP inhibitor, BER = base excision repair. (A) Normal DNA damage repair process: (a) In healthy cells, SSB mainly by BER pathway mediated by a family of enzymes known as PARP. (b) PARP-1 detects SSBs and binds to the DNA damage site via zinc motif fingers at the DNA binding domain. (c) PARP DNA binding activates its catalytic activity and utilization of NAD+ to synthesize poly ADP-ribose (pADPr) polymer formation on itself (autoPARylation) and other histone proteins. The pADPr polymers recruit DNA repair proteins, including XRCC1. (d) PARylation also reduces the affinity of PARP-1 for DNA binding, releasing it from the site of DDR. The pADPr polymers are lysed from PARP by enzymes such as PARG and ARH3, restoring its ability to detect and bind to DNA damage sites. (e) PARP removal from the site of DNA damage allows DDR effector proteins to bind at the site of damage leading to successful repair of DNA as depicted in (f). (B): (a) SSB in the presence of PARPi. (b) PARPi bind with the catalytic domain of PARP enzyme and inhibit the synthesis of pADPr formation and recruitment of DNA repair proteins. (c) PARPi also trap PARP-1 on the damaged DNA site, prevent its release and accumulate cytotoxic DNA complexes. (d) This eventually can culminate in cell death. (e) When BER mechanism is dysfunctional, unrepaired SSBs stall the replication fork leading to DSBs formation. (f–i) The concept of synthetic lethality. (f,h) In BRCA 1 or 2 heterozygous (BRCA+/−) or BRCA wild-type (BRCA+/+) cells, the DDR occurs through the error-free HRR pathway averting the cell death. (g) In the presence of BRCA1 or BRCA2 mutations (BRCA−/−) and other mutations with a similar phenotype of defective HRR, the cells are unable to repair DSBs through HR pathway. (i) Repair alternatively occurs through the error-prone pathway of NHEJ leading to cell cycle arrest, genomic instability and lethality.
Paper: Poly(ADP-Ribose) Polymerase Inhibitors in Pancreatic Cancer: A New Treatment Paradigms and Future Implications. Medhavi Gupta, et al. Cancers (Basel). 2019 Dec;11(12):1980. PMC6966572, F1
Pathway figure: Action of DNA damage repair in normal healthy cells and with PARP inhibitors
